Pathway figure: Mammalian choline degradation pathway with DMGDH as metabolic branch point
Paper: Structure and biochemical properties of recombinant human dimethylglycine dehydrogenase and comparison to the disease‐related H109R variant. Peter Augustin, et al. FEBS J. 2016 Oct;283(19):3587-3603. PMC5082570, Figure 1
Text mining of the figure suggests these Homo sapiens genes: GNMT, DMGDH, BAD, PIPOX, SARDH

Caption: Mammalian choline degradation pathway with DMGDH as metabolic branch point. Choline degradation to dimethylglycine is catalyzed by three enzymes, choline dehydrogenase (CHD), betaine aldehyde dehydrogenase (BAD), and betaine homocysteine S‐methyltransferase (BHMT). Conversion of dimethylglycine (DMG) to sarcosine by DMGDH reduces the FAD cofactor and a methyl group is donated to THF resulting in FADH 2 and N‐5,10‐methylene‐THF. The enzyme is reoxidized by the interaction with hETF and the derived electrons are further channeled by ETF‐QO to the mitochondrial respiratory chain. N‐5,10‐methylene‐THF is consumed in further reactions catalyzed by methylene‐THF reductase (MTHFR) and serine hydroxymethyltransferase (SHMT). DMGDH is the only enzyme converting dimethylglycine to sarcosine and the only other known route to sarcosine is via glycine N‐methyl transferase (GNMT). Sarcosine is further converted to glycine, mostly by sarcosine dehydrogenase (SARDH), and is also a substrate for dimethylglycine dehydrogenase and peroxisomal sarcosine oxidase (PIPOX).
